a carboxylate (cpd39827) in ModelSEED biochemistry

formula CHO2R, charge 0; SMILES *C(=O)O

Synonyms: carboxylic acid anions; carboxylic anions

ChEBI 29067

Formed in:
- H2O + H+ + N-acyl-L-aspartate <=> L-Aspartate + a carboxylate (rxn48651)
- H2O + NADP + an_aldehyde <=> NADPH + H+ + a carboxylate (rxn48718)
- H2O + H+ + an N-acyl-D-glutamate <=> D-Glutamate + a carboxylate (rxn48789)
- Acyl phosphate + D-hexose <=> H+ + D-Hexose phosphate + a carboxylate (rxn48805)
- Acetate + H+ + an acyl-CoA <=> Acetyl-CoA + a carboxylate (rxn48830)
- H2O + a_quinone + an_aldehyde <=> a quinol + a carboxylate (rxn48867)
- H2O + Acyl phosphate <=> Phosphate + a carboxylate (rxn48944)
- H2O + H+ + an N-acyl-L-amino acid <=> L-Amino acid + a carboxylate (rxn48993)
- H2O + NAD + an_aldehyde <=> NADH + H+ + a carboxylate (rxn49040)
- H2O + an_aldehyde + 2 oxidized [2Fe-2S]-[ferredoxin] <=> 3 H+ + a carboxylate + 2 reduced [2Fe-2S]-[ferredoxin] (rxn49062)
- H2O + O2 + an_aldehyde <=> H2O2 + a carboxylate (rxn49097)
- H2O + 5'-Acylphosphoadenosine <=> AMP + H+ + a carboxylate (rxn49098)
- H2O + H+ + an N-acyl-D-aspartate <=> D-Aspartate + a carboxylate (rxn49198)
- H2O + H+ + an N-acyl-D-amino acid <=> D-Amino acid + a carboxylate (rxn49201)
- H2O + Penam <=> 6-Aminopenicillanate + a carboxylate (rxn49218)
- H2O + H+ + N-Acyl-L-homoserine lactone <=> L-Homoserine lactone + a carboxylate (rxn49238)
- H2O + a 3-acylpyruvate <=> Pyruvate + a carboxylate (rxn49246)
- H2O + an anilide <=> Aniline + a carboxylate (rxn49339)
- H2O + a carboxylic ester <=> Alcohol + a carboxylate (rxn49392)
- 2 H2O + H+ + R-CN <=> NH3 + a carboxylate (rxn49426)
- H2O + Acylcholine <=> Choline + a carboxylate (rxn49443)
- H2O + S-Acylglutathione <=> GSH + a carboxylate (rxn49499)
- H2O + H+ + an N(6)-acyl-L-lysine <=> L-Lysine + a carboxylate (rxn49632)
- H2O + H+ + Sphingomyelin <=> Sphingosyl-phosphocholine + a carboxylate (rxn49976)
- H2O + a 2-acylglycerol <=> Glycerol + a carboxylate (rxn50107)
- 2 H2O + a 1,2-diacyl-sn-glycero-3-phosphocholine <=> Glycerophosphocholine + 2 a carboxylate (rxn50112)
- 2 H2O + a 1,2-diacyl-sn-glycero-3-phosphoethanolamine <=> Glycerophosphoethanolamine + 2 a carboxylate (rxn50122)
- 2 H2O + L-1-PHOSPHATIDYL-SERINE <=> Glycerophosphoserine + 2 a carboxylate (rxn50123)
- 2 H2O + L-1-phosphatidyl-inositols <=> sn-glycero-3-Phospho-1-inositol + 2 a carboxylate (rxn50125)
- H2O + lanosteryl ester <=> Lanosterol + a carboxylate (rxn50203)
- H2O + ergosterol-ester <=> Ergosterol + a carboxylate (rxn50204)
- H2O + a 1,2-diacylglycerol <=> a 2-acylglycerol + a carboxylate (rxn50276)
- H2O + H+ + N-acyl-15-methylhexadecasphinganine <=> a carboxylate + 15-methylhexadecasphinganine (rxn50305)
- H2O + 1-O-(1Z-alkenyl)-2-acyl-sn-glycero-3-phosphoethanolamine <=> 1-Alkenylglycerophosphoethanolamine + a carboxylate (rxn50481)
- H2O + H+ + N-Acyl-L-amino acid <=> L-Amino acid + a carboxylate (rxn53651)
- H2O + Sulfur-Acceptors + an_aldehyde <=> 2 H+ + Donor-H2 + a carboxylate (rxn54171)
- H2O + H+ + N-Acyl-L-glutamine <=> L-Glutamine + a carboxylate (rxn54772)
- H2O + a percarboxylic acid <=> H2O2 + a carboxylate (rxn56521)
- H2O + an acyl-CoA <=> CoA + a carboxylate (rxn56918)
Consumed in:
- CoA + GTP + a carboxylate <=> Phosphate + GDP + H+ + an acyl-CoA (rxn48655)
- ATP + CoA + a carboxylate <=> PPi + AMP + H+ + an acyl-CoA (rxn49617)
- NADP + Eugenol + a carboxylate <=> NADPH + H+ + Coniferyl ester (rxn50087)
- ATP + NADPH + a carboxylate <=> NADP + PPi + AMP + an_aldehyde (rxn53042)
- ATP + a carboxylate <=> PPi + 5'-Acylphosphoadenosine (rxn54178)